Bicozamycin (cpd08122) in ModelSEED biochemistry

formula C12H18N2O7, charge 0, mass 302.0; SMILES C=C1CCO[C@]2([C@@H](O)C(C)(O)CO)NC(=O)[C@@]1(O)NC2=O; InChIKey WOUDXEYYJPOSNE-VKZDFBPFSA-N

Synonyms: Bicyclomycin; bicyclomycin

KEGG C11259; MetaCyc CPD-20921

Formed in:
- H+ [outside] + Bicozamycin [inside] <=> H+ [inside] + Bicozamycin [outside] (rxn47282)